Kmt5c (MGI:MGI:2385262)
Organism: Mus musculus
Type: Gene Ontology causal activity model

Annotated activities:
- Kmt5c has histone H4K20 methyltransferase activity [PMID 15145825, PMID 25335925]
Other statements:
- Kmt5c (located in condensed chromosome, centromeric region) [PMID 15145825]